Deciphering the Enigmatic Influence: Non-Coding RNAs Orchestrating Wnt/Beta-Catenin Signaling Pathway in Tumor Progression
Deciphering the Enigmatic Influence: Non-Coding RNAs Orchestrating Wnt/β-Catenin Signaling Pathway in Tumor Progression. Xinbing Yang, et al. Int J Mol Sci. 2023 Sep;24(18):13909. PMC10530696, F1

Regulation of Wnt/β-catenin Signaling Pathway by ncRNAs: Insights into Activation and Suppression Mechanisms (By Figdraw). “Activation State”: when Wnt binds to drizzled and LRP receptors, cytoplasmic protein DVL is activated, leading to the inhibition of GSK3β. Subsequently, stabilized β-catenin translocates into the nucleus and interacts with TCF/LEF transcription factors, resulting in target gene transcription. In this activation mechanism, specific ncRNAs, such as miR-34a and miR-27a, play pivotal roles. They interact with the promoter region of Wnt genes, promoting the transcription and expression of Wnt proteins, thus enhancing Wnt protein levels. Additionally, they interact with negative regulators in the Wnt/β-catenin signaling pathway, such as Axin and GSK-3β, reducing their degradation effect on β-catenin. Furthermore, ncRNAs like circHIPK3 also modulate key genes in the pathway, decreasing their degradation effect on β-catenin and promoting the activation of the Wnt/β-catenin signaling pathway, thereby enhancing its activity. “Suppression State”: in the absence of WNT ligands, the destruction complex of β-catenin consists of AXIN, CK1α, GSK3β, and APC, which phosphorylate β-catenin for subsequent ubiquitin–proteasome degradation. In the suppression mechanism, certain ncRNAs, such as miR-425-5p and circ_0026628, play essential roles. They interact with negative regulators in the Wnt/β-catenin signaling pathway, such as Axin and GSK-3β, and enhance their degradation effect on β-catenin. This leads to increased degradation of β-catenin, resulting in the inhibition of signaling pathway activity. Moreover, ncRNAs like circ_0026628 can also interact with regulatory factors associated with downstream genes in the Wnt/β-catenin signaling pathway, inhibiting their transcriptional activity and reducing the transcription levels of downstream genes. These interactions further enhance the degradation of β-catenin, ultimately influencing the activity state of the signaling pathway. ncRNAs highlighted in red font signify the activation of the Wnt signaling pathway, whereas those in blue font represent inhibition of the Wnt signaling pathway.

Candidate Homo sapiens genes, from OCR of the figure and alias matching: BLACAT1, LINC00689, MIR581, CTNNB1, SOX4, LINC00115, APC, NBAT1, MIR638, SP1, NNT-AS1
